IMP biosynthesis via de novo pathway in Shewanella woodyi (strain ATCC 51908 / MS32)

Class: Purine metabolism

Sub-pathway: 5-amino-1-(5-phospho-D-ribosyl)imidazole from N(2)-formyl-N(1)-(5-phospho-D-ribosyl)glycinamide
Step 2 of 2: Phosphoribosylformylglycinamidine cyclo-ligase, gene purM (Swoo_2744), UniProt B1KIG9, EC 6.3.3.1
  2-formamido-N(1)-(5-O-phospho-beta-D-ribosyl)acetamidine + ATP = 5-amino-1-(5-phospho-beta-D-ribosyl)imidazole + ADP + phosphate + H(+) [RHEA:23032]
  Location: Cytoplasm
  Evidence for the pathway: by sequence model

Sub-pathway: 5-formamido-1-(5-phospho-D-ribosyl)imidazole-4-carboxamide from 5-amino-1-(5-phospho-D-ribosyl)imidazole-4-carboxamide (10-formyl THF route)
Step 1 of 1: Bifunctional purine biosynthesis protein PurH, gene purH (Swoo_0296), UniProt B1KNA0, EC 2.1.2.3, 3.5.4.10
  (6R)-10-formyltetrahydrofolate + 5-amino-1-(5-phospho-beta-D-ribosyl)imidazole-4-carboxamide = 5-formamido-1-(5-phospho-D-ribosyl)imidazole-4-carboxamide + (6S)-5,6,7,8-tetrahydrofolate [RHEA:22192]
  IMP + H2O = 5-formamido-1-(5-phospho-D-ribosyl)imidazole-4-carboxamide [RHEA:18445]
  Evidence for the pathway: by sequence model

Sub-pathway: IMP from 5-formamido-1-(5-phospho-D-ribosyl)imidazole-4-carboxamide
Step 1 of 1: Bifunctional purine biosynthesis protein PurH, gene purH (Swoo_0296), UniProt B1KNA0, EC 2.1.2.3, 3.5.4.10
  (6R)-10-formyltetrahydrofolate + 5-amino-1-(5-phospho-beta-D-ribosyl)imidazole-4-carboxamide = 5-formamido-1-(5-phospho-D-ribosyl)imidazole-4-carboxamide + (6S)-5,6,7,8-tetrahydrofolate [RHEA:22192]
  IMP + H2O = 5-formamido-1-(5-phospho-D-ribosyl)imidazole-4-carboxamide [RHEA:18445]
  Evidence for the pathway: by sequence model
